Possible Homo sapiens genes, matched automatically to the figure's text: PRX, MBP, UGT8

Caption: Working model of the role of vitamin C in Schwann cell myelination. Vitamin C is classically known to promote myelination by serving as a cofactor for P4 hydroxylase which stabilizes collagen during basal lamina formation and is necessary for myelination. Therefore, vitamin C is thought to indirectly promote myelination. Here, we present a novel epigenetic pathway whereby vitamin C promotes myelination via TET-mediated demethylation. Vitamin C induces demethylation in promoter and gene body regulatory regions of genes involved in Schwann cell myelination (Krox20, PRX, and MBP) and ECM organization (Laminin-2 subunits, Collagens I and IV). Demethylation correlates with increased transcription of these genes and promotes their relevant functions. Therefore, vitamin C may promote myelination 1) indirectly through P4 hydroxylase activity, and 2) directly via active demethylation and transcriptional regulation of genes relevant to myelination
Paper: Vitamin C regulates Schwann cell myelination by promoting DNA demethylation of pro-myelinating genes. Tyler C. Huff, et al. J Neurochem. ;157(6):1759-1773. PMC7530063, F8
Pathway figure: Vitamin C regulates Schwann cell myelination by promoting DNA demethylation of pro-myelinating genes
